O-(6)-methylguanine
Mus musculus, Comparative Toxicogenomics Database, MeSH C008449

Effects on cell and tissue processes:
- [4-(methylnitrosamino)-1-(3-pyridyl)-1-butan-1-ol results in increased DNA modification] which results in increased abundance of O-(6)-methylguanine, in Lung (PMID 27728767)
- [4-(N-methyl-N-nitrosamino)-1-(3-pyridyl)-1-butanone results in increased DNA modification] which results in increased abundance of O-(6)-methylguanine, in Lung (PMID 27728767)
- 7,8-dihydromethysticin inhibits the reaction [[4-(N-methyl-N-nitrosamino)-1-(3-pyridyl)-1-butanone results in increased DNA modification] which results in increased abundance of O-(6)-methylguanine], in Lung (PMID 27728767)
